ModelSEED model template for Gram-negative bacteria, version 7. Each reaction is followed by the functional roles that bring it into a model.

Chorismate => Pyruvate + 4-Hydroxybenzoate (rxn00966; conditional)
  requires: Chorismate--pyruvate lyase (EC 4.1.3.40)
UDP-glucose + 4-Hydroxybenzoate <=> UDP + 4-(beta-D-Glucosyloxy)benzoate (rxn00967; conditional)
O2 + p-hydroxyphenylpyruvate => CO2 + Homogentisate (rxn01827; conditional)
  requires: 4-hydroxyphenylpyruvate dioxygenase (EC 1.13.11.27)
Homogentisate + Phytyl diphosphate => CO2 + PPi + 2-Methyl-6-phytylquinol (rxn07331; conditional)
S-Adenosyl-L-methionine + 2-Methyl-6-phytylquinol <=> S-Adenosyl-homocysteine + H+ + 2,3-Dimethyl-5-phytylquinol (rxn07332; conditional)
2,3-Dimethyl-5-phytylquinol <=> gamma-Tocopherol (rxn07333; conditional)
S-Adenosyl-L-methionine + gamma-Tocopherol <=> S-Adenosyl-homocysteine + H+ + Vitamin E (rxn05004; conditional)
NAD + HPL <=> NADH + H+ + p-hydroxyphenylpyruvate (rxn02392; conditional)
HPL <=> H2O + 4-Coumarate (rxn13400; conditional)
S-Adenosyl-L-methionine + 3-Hexaprenyl-4,5-dihydroxybenzoate <=> S-Adenosyl-homocysteine + H+ + 3-Hexaprenyl-4-hydroxy-5-methoxybenzoate (rxn03224; conditional)
H+ + 3-Hexaprenyl-4-hydroxy-5-methoxybenzoate => CO2 + 2-Hexaprenyl-6-methoxyphenol (rxn04680; gapfilling)
O2 + 2-Hexaprenyl-6-methoxyphenol => H2O + 2-Hexaprenyl-6-methoxy-1,4-benzoquinone (rxn03390; conditional)
S-Adenosyl-L-methionine + 2-Hexaprenyl-6-methoxy-1,4-benzoquinone <=> S-Adenosyl-homocysteine + H+ + 2-Hexaprenyl-3-methyl-6-methoxy-1,4-benzoquinone (rxn03391; conditional)
NADPH + O2 + 2-Hexaprenyl-3-methyl-6-methoxy-1,4-benzoquinone => H2O + NADP + 2-Hexaprenyl-3-methyl-5-hydroxy-6-methoxy-1,4-benzoquinone (rxn03392; conditional)
2 H+ + Succinylbenzoate <=> H2O + Spirodilactone (rxn03754; gapfilling)
ATP + CoA + Succinylbenzoate => PPi + AMP + H+ + Succinylbenzoyl-CoA (rxn02831; conditional)
  requires: O-succinylbenzoic acid--CoA ligase (EC 6.2.1.26)
H+ + Succinylbenzoyl-CoA => H2O + 1,4-Dihydroxy-2-naphthoyl-CoA (rxn05024; conditional)
  requires: Naphthoate synthase (EC 4.1.3.36)
H2O + 1,4-Dihydroxy-2-naphthoyl-CoA => CoA + H+ + 1-4-Dihydroxy-2-naphthoate (rxn05023; conditional)
  requires: Menaquinone biosynthesis related protein, putative DHNA-CoA thioesterase
1-4-Dihydroxy-2-naphthoate + Phytyl diphosphate => CO2 + PPi + 2 H+ + Demethylphylloquinone (rxn04673; conditional)
  requires: 1,4-dihydroxy-2-naphthoate octaprenyltransferase (EC 2.5.1.74)
S-Adenosyl-L-methionine + Demethylphylloquinone => S-Adenosyl-homocysteine + H+ + Vitamin K1 (rxn04674; conditional)
  requires: Ubiquinone/menaquinone biosynthesis methyltransferase UbiE (EC 2.1.1.-) OR 2-heptaprenyl-1,4-naphthoquinone methyltransferase (EC 2.1.1.163)
H2O + Oxidized dithiothreitol + Vitamin K1 <=> Dithiothreitol + Vitamin K1 oxide (rxn02509; conditional)
O2 + CO2 + Phytonadiol + Gla protein precursor => H2O + H+ + Vitamin K1 oxide + Gla protein (rxn12005; conditional)
H+ + Succinylbenzoyl-CoA => CoA + Spirodilactone (rxn03755; gapfilling)
S-Adenosyl-L-methionine + 3-Demethylubiquinone-9 <=> S-Adenosyl-homocysteine + Ubiquinone-9 (rxn05003; conditional)
CO2 + 2-Polyprenylphenol <=> H+ + 4-Hydroxy-3-polyprenylbenzoate (rxn11642; conditional)
2-Oxoglutarate + H+ + Isochorismate => CO2 + 2-Succinyl-5-enolpyruvyl-6-hydroxy-3-cyclohexene-1-carboxylate (rxn11702; conditional)
  requires: 2-succinyl-5-enolpyruvyl-6-hydroxy-3-cyclohexene-1-carboxylic-acid synthase (EC 2.2.1.9)
2-Succinyl-5-enolpyruvyl-6-hydroxy-3-cyclohexene-1-carboxylate => Pyruvate + SHCHC (rxn11703; conditional)
  requires: 2-succinyl-6-hydroxy-2,4-cyclohexadiene-1-carboxylate synthase (EC 4.2.99.20)
SHCHC => H2O + Succinylbenzoate (rxn02832; conditional)
  requires: O-succinylbenzoate synthase (EC 4.2.1.113)
Chorismate => H2O + 3-[(1-Carboxyvinyl)oxy]benzoate (rxn40410; conditional)
  requires: Chorismate dehydratase (EC 4.2.1.151)
H2O + S-Adenosyl-L-methionine + 3-[(1-Carboxyvinyl)oxy]benzoate => L-Methionine + H+ + H2CO3 + 6-amino-6-deoxyfutalosine (rxn40411; conditional)
  requires: Aminodeoxyfutalosine synthase (EC 2.5.1.120)
H2O + 6-amino-6-deoxyfutalosine + H+ <=> Adenine + Dehypoxanthine futalosine (rxn22791; conditional)
  requires: Aminodeoxyfutalosine nucleosidase (EC 3.2.2.30)
S-Adenosyl-L-methionine + Dehypoxanthine futalosine => L-Methionine + 2 H+ + 5'-Deoxyadenosine + Cyclic de-hypoxanthine futalosine (rxn39912; conditional)
  requires: Cyclic dehypoxanthine futalosine synthase (EC 1.21.98.1)
H+ + 3-Octaprenyl-4-hydroxybenzoate => CO2 + 2-Octaprenylphenol (rxn03393; conditional)
  requires: 3-polyprenyl-4-hydroxybenzoate carboxy-lyase (EC 4.1.1.-) OR 3-polyprenyl-4-hydroxybenzoate carboxy-lyase UbiX (EC 4.1.1.-) OR 3-polyprenyl-4-hydroxybenzoate carboxy-lyase (EC 4.1.1.98)
NADPH + O2 + H+ + 2-Octaprenylphenol => H2O + NADP + 2-Octaprenyl-6-hydroxyphenol (rxn03394; conditional)
  requires: Ubiquinone biosynthesis monooxygenase UbiB OR 2-polyprenylphenol hydroxylase
S-Adenosyl-L-methionine + 2-Octaprenyl-6-hydroxyphenol <=> S-Adenosyl-homocysteine + H+ + 2-Octaprenyl-6-methoxyphenol (rxn03395; conditional)
  requires: 3-demethylubiquinol 3-O-methyltransferase (EC 2.1.1.64) OR 2-polyprenyl-6-hydroxyphenyl methylase (ec 2.1.1.222)
NADPH + O2 + 2-Octaprenyl-6-methoxyphenol => H2O + NADP + H+ + 2-Octaprenyl-6-methoxy-1,4-benzoquinone (rxn03396; conditional)
  requires: 2-polyprenyl-6-methoxyphenol hydroxylase
S-Adenosyl-L-methionine + 2-Octaprenyl-6-methoxy-1,4-benzoquinone => S-Adenosyl-homocysteine + H+ + 2-Octaprenyl-3-methyl-6-methoxy-1,4-benzoquinone (rxn03397; conditional)
  requires: Ubiquinone/menaquinone biosynthesis methyltransferase UbiE (EC 2.1.1.-) OR demethylmenaquinone methyltransferase (EC 2.1.1.163)
NADPH + O2 + H+ + 2-Octaprenyl-3-methyl-6-methoxy-1,4-benzoquinone => H2O + NADP + 2-Octaprenyl-3-methyl-5-hydroxy-6-methoxy-1,4-benzoquinone (rxn04139; conditional)
  requires: 2-octaprenyl-3-methyl-6-methoxy-1,4-benzoquinol hydroxylase (EC 1.14.13.-) OR 2-polyprenyl-3-methyl-6-methoxy-1,4-benzoquinol hydroxylase
S-Adenosyl-L-methionine + 2-Octaprenyl-3-methyl-5-hydroxy-6-methoxy-1,4-benzoquinone <=> S-Adenosyl-homocysteine + H+ + Ubiquinone-8 (rxn11946; conditional)
  requires: 3-demethylubiquinol 3-O-methyltransferase (EC 2.1.1.64)
4-Hydroxybenzoate + Farnesylfarnesylgeraniol => PPi + H+ + 3-Octaprenyl-4-hydroxybenzoate (rxn03893; conditional)
  requires: 4-hydroxybenzoate polyprenyltransferase (EC 2.5.1.39)
4-Hydroxybenzoate + all-trans-Hexaprenyl diphosphate => PPi + H+ + 3-Hexaprenyl-4-hydroxybenzoate (rxn03894; conditional)
4-Hydroxybenzoate + Solanesyl diphosphate => PPi + H+ + Nonaprenyl-4-hydroxybenzoate (rxn05034; conditional)
  requires: 4-hydroxybenzoate polyprenyltransferase (EC 2.5.1.39)
2-Methyl-6-phytylquinol <=> delta-Tocopherol (rxn07334; conditional)
S-Adenosyl-L-methionine + delta-Tocopherol <=> S-Adenosyl-homocysteine + H+ + beta-Tocopherol (rxn07335; conditional)
H2O + Futalosine <=> HYXN + Dehypoxanthine futalosine (rxn14263; conditional)
  requires: futalosine hydrolase (EC 3.2.2.26)
H2O + 2 H+ + 6-amino-6-deoxyfutalosine <=> NH3 + Futalosine (rxn40436; conditional)
  requires: Aminodeoxyfutalosine deaminase (EC 3.5.4.40)

The pathway above is Ubiquinone and other terpenoid-quinone biosynthesis.